Organism: Sphingopyxis alaskensis (strain DSM 13593 / LMG 18877 / RB2256) (Sphingomonas alaskensis)

Sub-pathway: 5-amino-1-(5-phospho-D-ribosyl)imidazole from N(2)-formyl-N(1)-(5-phospho-D-ribosyl)glycinamide
Step 1 of 2: Phosphoribosylformylglycinamidine synthase subunit PurQ, gene purQ (Sala_0591), UniProt Q1GVL0, EC 6.3.5.3, 3.5.1.2
  N(2)-formyl-N(1)-(5-phospho-beta-D-ribosyl)glycinamide + L-glutamine + ATP + H2O = 2-formamido-N(1)-(5-O-phospho-beta-D-ribosyl)acetamidine + L-glutamate + ADP + phosphate + H(+) [RHEA:17129]
  L-glutamine + H2O = L-glutamate + NH4(+) [RHEA:15889]
  Location: Cytoplasm
  Function: Part of the phosphoribosylformylglycinamidine synthase complex involved in the purines biosynthetic pathway. Catalyzes the ATP-dependent conversion of formylglycinamide ribonucleotide (FGAR) and glutamine to yield formylglycinamidine ribonucleotide (FGAM) and glutamate. The FGAM synthase complex is composed of three subunits. PurQ produces an ammonia molecule by converting glutamine to glutamate. PurL transfers the ammonia molecule to FGAR to form FGAM in an ATP-dependent manner. PurS interacts with PurQ and PurL and is thought to assist in the transfer of the ammonia molecule from PurQ to PurL.
  Evidence for the pathway: by sequence model
Step 2 of 2: Phosphoribosylformylglycinamidine cyclo-ligase, gene purM (Sala_1757), UniProt Q1GSA2, EC 6.3.3.1
  2-formamido-N(1)-(5-O-phospho-beta-D-ribosyl)acetamidine + ATP = 5-amino-1-(5-phospho-beta-D-ribosyl)imidazole + ADP + phosphate + H(+) [RHEA:23032]
  Location: Cytoplasm
  Evidence for the pathway: by sequence model

Sub-pathway: 5-amino-1-(5-phospho-D-ribosyl)imidazole-4-carboxamide from 5-amino-1-(5-phospho-D-ribosyl)imidazole-4-carboxylate
Step 1 of 2: Phosphoribosylaminoimidazole-succinocarboxamide synthase, gene purC (Sala_0584), UniProt Q1GVL7, EC 6.3.2.6
  5-amino-1-(5-phospho-D-ribosyl)imidazole-4-carboxylate + L-aspartate + ATP = (2S)-2-[5-amino-1-(5-phospho-beta-D-ribosyl)imidazole-4-carboxamido]succinate + ADP + phosphate + 2 H(+) [RHEA:22628]
  Evidence for the pathway: by sequence model

Pathway: IMP biosynthesis via de novo pathway (purine metabolism) in Sphingopyxis alaskensis (strain DSM 13593 / LMG 18877 / RB2256) (Sphingomonas alaskensis).
